Organism: Homo sapiens
Source: CORUM
Cell line: MCF7 cells
Purification: mass spectrometry studies of complexes; western blot; affinity technology
Reference: PMID 34591612

Subunits (2):
- PIK3CA (phosphatidylinositol-4,5-bisphosphate 3-kinase catalytic subunit alpha): Phosphatidylinositol 4,5-bisphosphate 3-kinase catalytic subunit alpha isoform
- BPIFB1 (BPI fold containing family B member 1): BPI fold-containing family B member 1

Complex: BPIFB1-PIK3CA complex
PIK3CA and AKT activating mutations and copy-number amplifications are frequently found in many cancer types, indicating that the PI3K/AKT pathway is a key signaling module for cancer cell proliferation (PMID: 34591612). BPIFB1 belongs to the BPI-fold-containing family, is a natural immune protection molecule, abnormally expressed in nasopharyngeal carcinoma (NPC), gastric cancer, and other cancer tissues, and regulates chronic infections and inflammation, indicating that it may play an important role in the development of tumors (PMID: 32566588). It was found to interact with PIK3CA, negatively regulating the PI3K/AKT pathway (PMID: 34591612).
Functions: phosphatidylinositol 3-kinase catalytic subunit binding; phosphatidylinositol 3-kinase binding; negative regulation of phosphatidylinositol 3-kinase/protein kinase B signal transduction
Drugs: Copanlisib inhibits the catalytic activity of all four PI3Kisoforms (P110alpha, P110beta, P110delta, and P110gamma), with the highest selectivity for the PI3Kalpha and PI3Kdelta isoforms. These isoforms are commonly found in malignant B cells, namely chronic lymphocytic lymphoma (CLL) and diffuse large B cell lymphoma (DLBCL) (PMID: 33889376). Alpelisib (BYL719) is an orally bioavailable, small-molecule, alpha-specific PI3K inhibitor that selectively inhibits p110alpha approximately 50 times as strongly as other isoforms. The combination of alpelisib with fulvestrant had synergistic antitumor activity (PMID: 31091374).
